Glyr1: innate immunity interactions
Curated in InnateDB. Organism: Mus musculus.

- Complex of 20 interactors (physical association). pull down, B cell, B-lymphoma cell line, PMID 21186367